Glycolysis in Chlorobaculum tepidum (strain ATCC 49652 / DSM 12025 / NBRC 103806 / TLS) (Chlorobium tepidum)

Class: Carbohydrate degradation

Sub-pathway: D-glyceraldehyde 3-phosphate and glycerone phosphate from D-glucose
Step 2 of 4: Glucose-6-phosphate isomerase, gene pgi (CT0988), UniProt Q8KDQ7, EC 5.3.1.9
  alpha-D-glucose 6-phosphate = beta-D-fructose 6-phosphate [RHEA:11816]
  Location: Cytoplasm
  Evidence for the pathway: by sequence model

Sub-pathway: D-glyceraldehyde 3-phosphate from glycerone phosphate
Step 1 of 1: Triosephosphate isomerase, gene tpiA (CT1444), UniProt Q8KCH7, EC 5.3.1.1
  D-glyceraldehyde 3-phosphate = dihydroxyacetone phosphate [RHEA:18585]
  Location: Cytoplasm
  Evidence for the pathway: by sequence model

Sub-pathway: pyruvate from D-glyceraldehyde 3-phosphate
Step 2 of 5: Phosphoglycerate kinase, gene pgk (CT2222), UniProt Q8KAE1, EC 2.7.2.3
  (2R)-3-phosphoglycerate + ATP = (2R)-3-phospho-glyceroyl phosphate + ADP [RHEA:14801]
  Location: Cytoplasm
  Evidence for the pathway: by sequence model
Step 3 of 5: 2,3-bisphosphoglycerate-dependent phosphoglycerate mutase, gene gpmA (CT0399), UniProt Q8KFC8, EC 5.4.2.11
  (2R)-2-phosphoglycerate = (2R)-3-phosphoglycerate [RHEA:15901]
  Function: Catalyzes the interconversion of 2-phosphoglycerate and 3-phosphoglycerate.
  Evidence for the pathway: by sequence model
Step 4 of 5: Enolase 1, gene eno1 (CT1962), UniProt Q8KB35, EC 4.2.1.11
  (2R)-2-phosphoglycerate = phosphoenolpyruvate + H2O [RHEA:10164]
  Cofactors: Mg(2+)
  Location: Cytoplasm. Secreted. Cell surface
  Evidence for the pathway: by sequence model
Step 4 of 5: Enolase 2, gene eno2 (CT0145), UniProt Q8KG25, EC 4.2.1.11
  (2R)-2-phosphoglycerate = phosphoenolpyruvate + H2O [RHEA:10164]
  Cofactors: Mg(2+)
  Location: Cytoplasm. Secreted. Cell surface
  Evidence for the pathway: by sequence model
